MNXR185583: reaction in the MetaNetX namespace

Reaction: a (4Z,9Z)-hexadec-4,9-dienoyl-[acp] (MNXM166746) + 2 Oxidized-ferredoxins (MNXM588581) + 2 H2O (WATER) = 2 H(+) (MNXM1) + O-(S-9Z-hexadecenoylpantetheine-4'-phosphoryl)-L-serine residue (MNXM5881) + 2 Reduced-ferredoxins (MNXM681091) + O2 (MNXM735438)
Mass and charge balanced.
Compounds:
- a (4Z,9Z)-hexadec-4,9-dienoyl-[acp] (MNXM166746; metacycM:4Z-9Z-Hexadec-4-9-dienoyl-acp), C30H51N3O9PS*2, charge -1, SMILES [*]N[C@@H](COP(=O)([O-])OCC(C)(C)[C@@H](O)C(=O)NCCC(=O)NCCSC(=O)CC/C=C\CCC/C=C\CCCCCC)C([*])=O
- Oxidized-ferredoxins (MNXM588581; seedM:cpd27757), Fe2S2*8, charge 6, SMILES [*][*][Fe+3]1([*][*])S[Fe+3]([*][*])([*][*])S1
- H2O (WATER; mnx:WATER), H2O, charge 0, SMILES [H]O[H]
- H(+) (MNXM1; mnx:PROTON), H, charge 1, SMILES [H+]
- O-(S-9Z-hexadecenoylpantetheine-4'-phosphoryl)-L-serine residue (MNXM5881; chebi:83989), C30H53N3O9PS*2, charge -1, SMILES [*]N[C@@H](COP(=O)([O-])OCC(C)(C)[C@@H](O)C(=O)NCCC(=O)NCCSC(=O)CCCCCCC/C=C\CCCCCC)C([*])=O
- Reduced-ferredoxins (MNXM681091; seedM:cpd28082), Fe2S2*8, charge 5, SMILES [*][*][Fe+2]1([*][*])S[Fe+3]([*][*])([*][*])S1
- O2 (MNXM735438; chebi:15379), O2, charge 0, SMILES O=O

The same reaction in each source database:
- ModelSEED rxn44175: O2 + Palmitoleoyl-ACPs + 2 Reduced-ferredoxins = 2 H2O + 2 Oxidized-ferredoxins + 4Z-9Z-Hexadec-4-9-dienoyl-acp
